Mechanism and Molecular Targets of Ejiao Siwu Decoction for Treating Primary Immune Thrombocytopenia Based on High-Performance Liquid Chromatograph, Network Pharmacology, Molecular Docking and Cytokines Validation
Mechanism and Molecular Targets of Ejiao Siwu Decoction for Treating Primary Immune Thrombocytopenia Based on High-Performance Liquid Chromatograph, Network Pharmacology, Molecular Docking and Cytokines Validation. Ming Jing Wang, et al. Front Med (Lausanne). 2022;9:891230. PMC9326259, F9

Complement and coagulation cascades signalling pathway. The red square represents targets of EJSW against ITP.

Automatic matches of the figure's words to Homo sapiens gene names (unchecked): TFPI, F11, VWF, F8, CPB2, FH, C3, CS, CD19, CR2
